Reaction: (6R)-5,10-methylene-5,6,7,8-tetrahydrofolate (MNXM1102150) + H2O (WATER) = (6S)-5,6,7,8-tetrahydrofolate (MNXM1103936) + formaldehyde (MNXM1364673)
Mass and charge balanced.
Compounds:
- (6R)-5,10-methylene-5,6,7,8-tetrahydrofolate (MNXM1102150; chebi:15636), C20H21N7O6, charge -2, SMILES NC1=NC2=C(C(=O)N1)N1CN(C3=CC=C(C(=O)N[C@@H](CCC(=O)[O-])C(=O)[O-])C=C3)C[C@H]1CN2
- H2O (WATER; mnx:WATER), H2O, charge 0, SMILES [H]O[H]
- (6S)-5,6,7,8-tetrahydrofolate (MNXM1103936; chebi:57453), C19H21N7O6, charge -2, SMILES NC1=NC2=C(N[C@@H](CNC3=CC=C(C(=O)N[C@@H](CCC(=O)[O-])C(=O)[O-])C=C3)CN2)C(=O)N1
- formaldehyde (MNXM1364673; chebi:16842), CH2O, charge 0, SMILES [H]C([H])=O

The same reaction in each source database:
- BiGG: H2O H2O + 5,10-Methylenetetrahydrofolate = Formaldehyde + 5,6,7,8-Tetrahydrofolate
- KEGG: Tetrahydrofolate + Formaldehyde <=> 5,10-Methylenetetrahydrofolate + H2O
- Rhea: (6R)-5,10-methylene-5,6,7,8-tetrahydrofolate + H2O = (6S)-5,6,7,8-tetrahydrofolate + formaldehyde
- ModelSEED: Formaldehyde + Tetrahydrofolate = H2O + 5-10-Methylenetetrahydrofolate
- VMH: formaldehyde + 5,6,7,8-Tetrahydrofolate => Water + 5,10-Methylenetetrahydrofolate

Names: Fldact; R09093; formaldehyde thf binding

Source identifiers: BiGG FldAct, KEGG R09093, Rhea 68264, ModelSEED rxn12217, VMH FldAct
MetaNetX MNXR112536
